NAD+ + CoA + (S)-Methyl-malonate semialdehyde => NADH + Propanoyl-CoA + CO2 ( Valine,Leucine and Isoleucine degradation )
Source: INOH, through Pathway Commons. Organism: Homo sapiens.
These relations were computed from reaction records, so a cited paper may support only one of the underlying steps. Where INOH names a whole class, such as kinases, every member is listed, tested or not.

Relations between its molecules:
- Each of coenzyme A, propionyl-CoA, (S)-methylmalonaldehydic acid is consumed under control of ALDH6A1.
- Each of coenzyme A, (S)-methylmalonaldehydic acid is used to produce propionyl-CoA.
- propionyl-CoA is used to produce (S)-methylmalonaldehydic acid, coenzyme A.
- ALDH6A1 controls production of (S)-methylmalonaldehydic acid, coenzyme A; propionyl-CoA [PMID 1527093, 10947204].
- coenzyme A reacts with (S)-methylmalonaldehydic acid.
- propionyl-CoA reacts with carbon dioxide [PMID 6765947, 13752080, 16023992].

Genes (1): ALDH6A1
Small molecules (4): (S)-methylmalonaldehydic acid; carbon dioxide; coenzyme A; propionyl-CoA